Organism: Homo sapiens
Source: miRTarBase
Content: experimentally tested microRNA to target interactions; genes are those of the organism named

Weak evidence from HITS-CLIP, PMID 19536157 (1):
- DCTN4 (dynactin subunit 4)

Weak evidence from HITS-CLIP, PMID 23824327 (1):
- KDM2B (lysine demethylase 2B)

Weak evidence from HITS-CLIP, PMID 27418678 (1):
- ARHGAP35 (Rho GTPase activating protein 35)

Weak evidence from PAR-CLIP, PMID 21572407 (3):
MRO TOR4A YARS1

Weak evidence from PAR-CLIP, PMID 27292025 (2):
- CCPG1 (cell cycle progression 1)
- GIPC1 (GIPC PDZ domain containing family member 1)

microRNA: hsa-miR-6774-3p
